SynGO synapse annotation of Adra1a
Organism: Rattus norvegicus
Type: Gene Ontology causal activity model
Rationale: Pre-embedding immunogold electron microscopy was performed using a commercial antibody directed against Alpha1 adrenergic receptors (aa339-349, rb, polyclonal). Pre-absorption of the antibody with the A1 peptide eliminated the immunolabelling (data not shown, but mentioned in the text). A1 adrenergic receptors (A1ARs) were localized primarily pre-synaptically, but also in dendrites and spines (Fig. 3a) in the nucleus accumbens (NAc), ventral tegmental area (VTA) and the prefrontal cortex (PFC). The majority of the A1ARs were found extrasynaptically (not associated with the postsynaptic specialization or the peri-synaptic sites; Fig. 3c). Co-labelling with different markers revealed that A1ARs are localized to different types of neurons (TH - dopaminergic, vGluT1/2 - glutamatergic, GABA - Gabaergic; Fig. 4).. Experimental description: Fourteen male, adult Sprague-Dawley rats (200-300 g) were anesthetized...

Annotated activities:
1. activity of Adra1a [PMID 22588352]
   occurs in: postsynaptic membrane (part of GABA-ergic synapse (part of striatum)) [PMID 22588352]

2. activity of Adra1a [PMID 22588352]
   occurs in: postsynaptic membrane (part of glutamatergic synapse (part of striatum)) [PMID 22588352]

3. activity of Adra1a [PMID 22588352]
   occurs in: postsynaptic membrane (part of dopaminergic synapse (part of striatum)) [PMID 22588352]

Gene products: Adra1a